Pathway figure: Lipid-associated macrophages in adipose tissue
Paper: Immunometabolic Crosstalk in Adipose Tissue Remodeling: Mechanisms and Therapeutic Perspectives. Yeonho Son, et al. J Obes Metab Syndr. 2025 Oct 30;34(4). PMC12583787, F1
Possible Homo sapiens genes, matched automatically to the figure's text: CX3CR1, LIPA, PPARG, TREM2, CTSL, LGALS3, ALDH1A1, TLR2, NLRP3, CD36

Caption: Lipid-associated macrophages in adipose tissue. (A) Schematic representation showing a monocyte—pre-lipid-associated macrophage (pre-LAM)—LAM trajectory. Pre-LAMs appear in early obesity with gene expression levels intermediate between those of monocytes and LAMs. Monocyte markers (e.g., C-X3-C motif chemokine receptor 1 [Cx3cr1], lymphocyte antigen 6C2 [Ly6c2]) decline along the trajectory, whereas LAM markers (e.g., galectin 3 [Lgals3], triggering receptor expressed on myeloid cells 2 [Trem2], and cathepsin L [Ctsl]) increase. In chronic obesity, LAMs diversify into adaptive states enriched for lysosomal/metabolic programs (e.g., peroxisome proliferator-activated receptor gamma [Pparg], lysosomal acid lipase [Lipa]) and maladaptive states enriched for inflammatory pathways (e.g., NLR family pyrin domain containing 3 [Nlrp3], toll-like receptor 2 [Tlr2], major histocompatibility complex [MHC] II, triggering receptor expressed on myeloid cells 1 [Trem1]), which increase in obesity and correlate with metabolic dysfunction. (B) Model of brown adipocyte-LAM interaction: Metabolically stressed brown adipocytes release lipidladen extracellular vesicles (EVs) containing damaged mitochondria. CD36+ LAMs capture these vesicles/debris and secrete transforming growth factor β1 (TGFβ1), which induces aldehyde dehydrogenase 1A1 (Aldh1a1) in neighboring brown adipocytes, compromising brown-adipocyte identity and promoting a shift toward a white adipocyte-like phenotype
